# FAK2

Organism: Mus musculus
Source: iPTMnet
Note: the organism is that of the substrates

Substrates (phosphorylation sites) (2):
- Asap1 (ArfGAP with SH3 domain, ankyrin repeat and PH domain1): Y308 (UniProt); PMID 12771146
- Src (src proto-oncogene, non-receptor tyrosine kinase): Y418 (UniProt); PMID 22801373
